Automatic matches of the figure's words to Homo sapiens gene names (unchecked): BDNF, BDNF-AS, CREB1, CREB3, CREB5, CREB3L1, CREB3L2, CREB3L3, CREB3L4, CREM, ATF1, ATF2, EPHB2, MAPK1, MAPK3, TGFB1, TGFB2, TGFB3, TGFBR2, IL6, TNF, NTRK2, MAP2K7, MAP2K1, MAP2K2, DLG4

Caption: Mechanisms of (R)-ketamine antidepressant (partial) (R)-ketamine can activate ERK, thus increasing the expression of NRBP1, BDNF, and p-CREB in primary microglial cells. At the same time, it promotes the release of glutamate into the synaptic cleft, enhances AMPAR flux, activates cellular signaling, and increases the synaptic protein translation of AMPAR subunits and PSD-95, thereby promoting the formation of synapses and dendrites. Additionally, (R)-ketamine can regulate TGF-β signaling in microglial cells, increase the release of BDNF, and subsequently promote binding with the TrkB receptor. Through the MEK-ERK-CREB signaling pathway, it can enhance synaptogenesis and dendritogenesis, thus exhibiting its antidepressant effects. Furthermore, the antidepressant mechanism of (R)-ketamine may also involve the microbiome-gut-brain axis, the brain-spleen axis pathway, and the regulation of miR-132-5p and NFTc4. Abbreviations: AMPAR: α-amino-3-hydroxy-5-methyl-4-isoxazolepropionic acid receptor; BDNF: brain-derived neurotrophic factor; CREB: cyclic adenosine monophosphate response element-binding protein; ERK: extracellular signal-related kinase; MEK: mitogen-activated protein kinase; MeCP2: Methyl CpG binding protein 2. NFATc4: nuclear factor of activated T cells 4; PSD-95: postsynaptic density protein 95; TGF-β: transforming growth factor β; TrkB: tropomyosin receptor kinase B
Paper: Exploring the multifaceted potential of (R)-ketamine beyond antidepressant applications. Senbing Zhang, et al. Front Pharmacol. 2024;15(NA). PMC11043571, F1
Pathway figure: (R)-ketamine antidepressant (partial) (R)-ketamine can activate ERK, thus increasing the expression of NRBP1, BDNF, and p-CREB in primary microglial cells
